Pathway: Human T-cell leukemia virus 1 infection - Homo sapiens (human)
KEGG pathway hsa05166
Organism: Homo sapiens (human) (Eukaryotes > Animals > Mammals > Primates)
Class: Human Diseases > Infectious disease: viral

Human T-cell leukemia virus type 1 (HTLV-1) is a pathogenic retrovirus that is associated with adult T-cell leukemia/lymphoma (ATL). It is also strongly implicated in non-neoplastic chronic inflammatory diseases such as HTLV-1-associated myelopathy/tropical spastic paraparesis (HAM/TSP). Expression of Tax, a viral regulatory protein is critical to the pathogenesis. Tax is a transcriptional co-factor that interfere several signaling pathways related to anti-apoptosis or cell proliferation. The modulation of the signaling by Tax involve its binding to transcription factors like CREB/ATF, NF-kappa B, and SRF.

Interactions and regulation
- Key: -> activation, -| inhibition, => induced expression, =| repressed expression, --- binding, -+- dissociation, ..> indirect effect, -/- lost interaction, ... state change.
- MYC => CCND2
- ITGAL/ITGB2 --- ICAM1
- ICAM1 -> HRAS/KRAS/NRAS
- HRAS/KRAS/NRAS -> MAP2K1/MAP2K2
- MAP2K1/MAP2K2 -> MAPK1/MAPK3
- ICAM1 --- ITGAL/ITGB2
- CALR -> Calcium cation (indirect effect)
- Calcium cation -> PPP3CA group (PPP3CA, PPP3CB, PPP3CC, PPP3R1, PPP3R2)
- PPP3CA group -> NFATC1 group (NFATC1, NFATC2, NFATC3, NFATC4) (dephosphorylation)
- NFATC1 group => IL2
- CANX -> Calcium cation (indirect effect)
- IL2RB/IL2RG -> JAK1/JAK3
- JAK1/JAK3 -> STAT5A/STAT5B (phosphorylation)
- STAT5A/STAT5B => IL2
- B2M --- HLA-A group (HLA-A, HLA-B, HLA-C, HLA-E, HLA-F, HLA-G)
- FDPS -> HRAS/KRAS/NRAS (indirect effect)
- CDKN2B -| the complex of CDK4 + CCND1/CCND2/CCND3
- the complex of CDK4 + CCND1/CCND2/CCND3 phosphorylates RB1
- RB1 -+- E2F1/E2F2/E2F3
- MAD1L1 -> the complex of BUB1B + MAD2L1 + BUB3
- MAD2L1 -| CDC20
- BUB1B -| JUN
- JUN => MMP7
- ANAPC10 group (ANAPC10, ANAPC16, CDC26, ANAPC13, ANAPC15, ANAPC2, ANAPC4, ANAPC5, ANAPC7, ANAPC11, ANAPC1, CDC23, CDC16, CDC27) -| PTTG2/PTTG1; CCNB2 (ubiquitination)
- PTTG2/PTTG1 -| ESPL1
- ATM/ATR -> CHEK1/CHEK2 (phosphorylation)
- CHEK1/CHEK2 -> TP53 (phosphorylation)
- TP53 => CDKN1A
- CDKN1A -| the complex of CCNA2 group (CCNA2, CCNA1, CCNE1, CCNE2) + CDK2
- the complex of CCNA2 group + CDK2 phosphorylates RB1
- CDKN2A -| the complex of CDK4 + CCND1/CCND2/CCND3
- TNF -> TNFRSF1A
- TNFRSF1A -> MAP3K1; MAP3K3 (indirect effect)
- MAP3K3 -> the complex of IKBKB + IKBKG + CHUK (phosphorylation)
- the complex of IKBKB + IKBKG + CHUK phosphorylates NFKBIA
- NFKBIA -+- NFKB1/RELA
- NFKB1/RELA => IL2; IL2RA; IL15; IL15RA; IL6; CSF2; LTA; BCL2L1; XIAP
- MAP3K1 -> MAP2K4 (phosphorylation)
- MAP2K4 -> MAPK8/MAPK9/MAPK10 (phosphorylation)
- MAPK8/MAPK9/MAPK10 -> JUN (phosphorylation)
- IL1R1/IL1R2 -> MAP3K3 (indirect effect)
- PIK3CA group (PIK3CA, PIK3CB, PIK3CD, PIK3R1, PIK3R2, PIK3R3) -> Phosphatidylinositol-3,4,5-trisphosphate
- Phosphatidylinositol-3,4,5-trisphosphate -> AKT3/AKT1/AKT2
- AKT3/AKT1/AKT2 -> JUN; the complex of IKBKB + IKBKG + CHUK (indirect effect)
- DLG1 -> PTEN
- PTEN -| Phosphatidylinositol-3,4,5-trisphosphate
- CD3D/CD3E/CD3G -> MAP3K3 (indirect effect)
- LTBR -> MAP3K14 (indirect effect)
- MAP3K14 -> CHUK (phosphorylation)
- CHUK -> NFKB2/RELB
- NFKB2/RELB => IL2; IL2RA; IL15; IL15RA; IL6; CSF2; LTA; BCL2L1; XIAP
- CD40 -> MAP3K14 (indirect effect)
- TNFRSF13C -> MAP3K14 (indirect effect)
- IKBKG -> CHUK
- TGFB1/TGFB2/TGFB3 -> TGFBR1/TGFBR2
- TGFBR1/TGFBR2 -> SMAD2/SMAD3 (phosphorylation)
- ADCY1 group (ADCY1, ADCY2, ADCY3, ADCY5, ADCY6, ADCY7, ADCY8, ADCY9, ADCY4) -> 3',5'-Cyclic AMP
- 3',5'-Cyclic AMP -> PRKACA/PRKACB/PRKACG
- PRKACA/PRKACB/PRKACG -> CREB3 group (CREB3, CREB1, ATF2, ATF6B, CREB3L4, ATF4, CREB3L2, CREB3L3, CREB3L1, CREB5) (phosphorylation)
- CREB3 group => CCND1
- NFYB => HLA-DMA group (HLA-DMA, HLA-DMB, HLA-DOA, HLA-DOB, HLA-DPA1, HLA-DPB1, HLA-DQA1, HLA-DQA2, HLA-DQB1, HLA-DRA, HLA-DRB1, HLA-DRB3, HLA-DRB4, HLA-DRB5)
- the complex of SRF + ELK1 group (ELK1, ELK4, ETS1, ETS2, SPI1) => FOS; EGR1; FOSL1; EGR2
- TCF3 => POLB; LCK; BAX; CDKN2C
- MYC => TERT

Genes
- AKT3 (10000): AKT serine/threonine kinase 3 [K04456; EC 2.7.11.1]
- CDK2 (1017): cyclin dependent kinase 2 [K02206; EC 2.7.11.22]
- CDK4 (1019): cyclin dependent kinase 4 [K02089; EC 2.7.11.22]
- CDKN1A (1026): cyclin dependent kinase inhibitor 1A [K06625]
- CDKN2A (1029): cyclin dependent kinase inhibitor 2A [K06621]
- CDKN2B (1030): cyclin dependent kinase inhibitor 2B [K04685]
- CDKN2C (1031): cyclin dependent kinase inhibitor 2C [K06622]
- ANAPC10 (10393): anaphase promoting complex subunit 10 [K03357]
- CREB3 (10488): cAMP responsive element binding protein 3 [K09048]
- KAT5 (10524): lysine acetyltransferase 5 [K11304; EC 2.3.1.48]
- ADCY1 (107): adenylate cyclase 1 [K08041; EC 4.6.1.1]
- PTTG2 (10744): pituitary tumor-transforming 2 [K06635]
- ADCY2 (108): adenylate cyclase 2 [K08042; EC 4.6.1.1]
- ADCY3 (109): adenylate cyclase 3 [K08043; EC 4.6.1.1]
- P3R3URF-PIK3R3 (110117499): P3R3URF-PIK3R3 readthrough [K02649]
- ADCY5 (111): adenylate cyclase 5 [K08045; EC 4.6.1.1]
- CHEK1 (1111): checkpoint kinase 1 [K02216; EC 2.7.11.1]
- ADCY6 (112): adenylate cyclase 6 [K08046; EC 4.6.1.1]
- CHEK2 (11200): checkpoint kinase 2 [K06641; EC 2.7.11.1]
- ADCY7 (113): adenylate cyclase 7 [K08047; EC 4.6.1.1]
- ADCY8 (114): adenylate cyclase 8 [K08048; EC 4.6.1.1]
- CHUK (1147): component of inhibitor of nuclear factor kappa B kinase complex [K04467; EC 2.7.11.10]
- ADCY9 (115): adenylate cyclase 9 [K08049; EC 4.6.1.1]
- TNFRSF13C (115650): TNF receptor superfamily member 13C [K05151]
- ANAPC16 (119504): anaphase promoting complex subunit 16 [K25229]
- CREB1 (1385): cAMP responsive element binding protein 1 [K05870]
- ATF2 (1386): activating transcription factor 2 [K04450]
- CREBBP (1387): CREB binding lysine acetyltransferase [K04498; EC 2.3.1.48]
- ATF6B (1388): activating transcription factor 6 beta [K09049]
- CSF2 (1437): colony stimulating factor 2 [K05427]
- CREB3L4 (148327): cAMP responsive element binding protein 3 like 4 [K09048]
- DLG1 (1739): discs large MAGUK scaffold protein 1 [K12076]
- E2F1 (1869): E2F transcription factor 1 [K06620, K17454]
- E2F2 (1870): E2F transcription factor 2 [K09389]
- E2F3 (1871): E2F transcription factor 3 [K06620]
- EGR1 (1958): early growth response 1 [K09203]
- EGR2 (1959): early growth response 2 [K12496]
- ADCY4 (196883): adenylate cyclase 4 [K08044; EC 4.6.1.1]
- CRTC2 (200186): CREB regulated transcription coactivator 2 [K16333]
- ELK1 (2002): ETS transcription factor ELK1 [K04375]
- ELK4 (2005): ETS transcription factor ELK4 [K04376]
- EP300 (2033): EP300 lysine acetyltransferase [K04498; EC 2.3.1.48]
- AKT1 (207): AKT serine/threonine kinase 1 [K04456; EC 2.7.11.1]
- AKT2 (208): AKT serine/threonine kinase 2 [K04456; EC 2.7.11.1]
- ETS1 (2113): ETS proto-oncogene 1, transcription factor [K02678]
- ETS2 (2114): ETS proto-oncogene 2, transcription factor [K02678, K21932]
- FDPS (2224): farnesyl diphosphate synthase [K00787; EC 2.5.1.1, 2.5.1.10]
- CRTC1 (23373): CREB regulated transcription coactivator 1 [K15309]
- FOS (2353): Fos proto-oncogene, AP-1 transcription factor subunit [K04379]
- CDC26 (246184): cell division cycle 26 [K03359]
- ANAPC13 (25847): anaphase promoting complex subunit 13 [K12456]
- ANAPC15 (25906): anaphase promoting complex subunit 15 [K25228]
- KAT2A (2648): lysine acetyltransferase 2A [K06062; EC 2.3.1.48]
- GPS2 (2874): G protein pathway suppressor 2 [K15307]
- SLC25A4 (291): solute carrier family 25 member 4 [K05863]
- SLC25A5 (292): solute carrier family 25 member 5 [K05863]
- SLC25A6 (293): solute carrier family 25 member 6 [K05863]
- ANAPC2 (29882): anaphase promoting complex subunit 2 [K03349]
- ANAPC4 (29945): anaphase promoting complex subunit 4 [K03351]
- HLA-A (3105): major histocompatibility complex, class I, A [K06751]
- HLA-B (3106): major histocompatibility complex, class I, B [K06751]
- HLA-C (3107): major histocompatibility complex, class I, C [K06751]
- HLA-DMA (3108): major histocompatibility complex, class II, DM alpha [K06752]
- HLA-DMB (3109): major histocompatibility complex, class II, DM beta [K06752]
- HLA-DOA (3111): major histocompatibility complex, class II, DO alpha [K06752]
- HLA-DOB (3112): major histocompatibility complex, class II, DO beta [K06752]
- HLA-DPA1 (3113): major histocompatibility complex, class II, DP alpha 1 [K06752]
- HLA-DPB1 (3115): major histocompatibility complex, class II, DP beta 1 [K06752]
- HLA-DQA1 (3117): major histocompatibility complex, class II, DQ alpha 1 [K06752]
- HLA-DQA2 (3118): major histocompatibility complex, class II, DQ alpha 2 [K06752]
- HLA-DQB1 (3119): major histocompatibility complex, class II, DQ beta 1 [K06752]
- HLA-DQB2 (3120): major histocompatibility complex, class II, DQ beta 2 [K06752]
- HLA-DRA (3122): major histocompatibility complex, class II, DR alpha [K06752]
- HLA-DRB1 (3123): major histocompatibility complex, class II, DR beta 1 [K06752]
- HLA-DRB3 (3125): major histocompatibility complex, class II, DR beta 3 [K06752]
- HLA-DRB4 (3126): major histocompatibility complex, class II, DR beta 4 [K06752]
- HLA-DRB5 (3127): major histocompatibility complex, class II, DR beta 5 [K06752]
- HLA-E (3133): major histocompatibility complex, class I, E [K06751]
- HLA-F (3134): major histocompatibility complex, class I, F [K06751]
- HLA-G (3135): major histocompatibility complex, class I, G [K06751]
- HRAS (3265): HRas proto-oncogene, GTPase [K02833]
- XIAP (331): X-linked inhibitor of apoptosis [K04725; EC 2.3.2.27]
- ICAM1 (3383): intercellular adhesion molecule 1 [K06490]
- IKBKB (3551): inhibitor of nuclear factor kappa B kinase subunit beta [K07209; EC 2.7.11.10]
- IL1R1 (3554): interleukin 1 receptor type 1 [K04386]
- IL2 (3558): interleukin 2 [K05429]
- IL2RA (3559): interleukin 2 receptor subunit alpha [K05068]
- IL2RB (3560): interleukin 2 receptor subunit beta [K05069]
- IL2RG (3561): interleukin 2 receptor subunit gamma [K05070]
- IL6 (3569): interleukin 6 [K05405]
- IL15 (3600): interleukin 15 [K05433]
- IL15RA (3601): interleukin 15 receptor subunit alpha [K05074]
- ITGAL (3683): integrin subunit alpha L [K05718]
- ITGB2 (3689): integrin subunit beta 2 [K06464]
- JAK1 (3716): Janus kinase 1 [K11217; EC 2.7.10.2]
- JAK3 (3718): Janus kinase 3 [K11218; EC 2.7.10.2]
- JUN (3725): Jun proto-oncogene, AP-1 transcription factor subunit [K04448]
- KRAS (3845): KRAS proto-oncogene, GTPase [K07827]
- TBPL2 (387332): TATA-box binding protein like 2 [K03120]
- LCK (3932): LCK proto-oncogene, Src family tyrosine kinase [K05856; EC 2.7.10.2]
- LTA (4049): lymphotoxin alpha [K05468]
- LTBR (4055): lymphotoxin beta receptor [K03159]
- MAD2L1 (4085): mitotic arrest deficient 2 like 1 [K02537]
- SMAD2 (4087): SMAD family member 2 [K04500]
- SMAD3 (4088): SMAD family member 3 [K04500, K23605]
- SMAD4 (4089): SMAD family member 4 [K04501]
- MAP3K1 (4214): mitogen-activated protein kinase kinase kinase 1 [K04416; EC 2.7.11.25]
- MAP3K3 (4215): mitogen-activated protein kinase kinase kinase 3 [K04421; EC 2.7.11.25]
- MMP7 (4316): matrix metallopeptidase 7 [K01397; EC 3.4.24.23]
- MSX1 (4487): msh homeobox 1 [K09341]
- MSX2 (4488): msh homeobox 2 [K09341]
- MYC (4609): MYC proto-oncogene, bHLH transcription factor [K04377]
- ATF4 (468): activating transcription factor 4 [K04374]
- ATM (472): ATM serine/threonine kinase [K04728; EC 2.7.11.1]
- NFATC1 (4772): nuclear factor of activated T cells 1 [K04446]
- NFATC2 (4773): nuclear factor of activated T cells 2 [K04446, K17332]
- NFATC3 (4775): nuclear factor of activated T cells 3 [K04446, K17333]
- NFATC4 (4776): nuclear factor of activated T cells 4 [K04446, K17334]
- NFKB1 (4790): nuclear factor kappa B subunit 1 [K02580]
- NFKB2 (4791): nuclear factor kappa B subunit 2 [K04469]
- NFKBIA (4792): NFKB inhibitor alpha [K04734]
- NFYB (4801): nuclear transcription factor Y subunit beta [K08065]
- NRAS (4893): NRAS proto-oncogene, GTPase [K07828]
- ANAPC5 (51433): anaphase promoting complex subunit 5 [K03352]
- ANAPC7 (51434): anaphase promoting complex subunit 7 [K03354]
- ANAPC11 (51529): anaphase promoting complex subunit 11 [K03358]
- PIK3CA (5290): phosphatidylinositol-4,5-bisphosphate 3-kinase catalytic subunit alpha [K00922; EC 2.7.1.153]
- PIK3CB (5291): phosphatidylinositol-4,5-bisphosphate 3-kinase catalytic subunit beta [K00922; EC 2.7.1.153]
- PIK3CD (5293): phosphatidylinositol-4,5-bisphosphate 3-kinase catalytic subunit delta [K00922; EC 2.7.1.153]
- PIK3R1 (5295): phosphoinositide-3-kinase regulatory subunit 1 [K02649]
- PIK3R2 (5296): phosphoinositide-3-kinase regulatory subunit 2 [K02649]
- POLB (5423): DNA polymerase beta [K02330; EC 2.7.7.7, 4.2.99.-]
- ATR (545): ATR checkpoint kinase [K06640; EC 2.7.11.1]
- PPP3CA (5530): protein phosphatase 3 catalytic subunit alpha [K04348; EC 3.1.3.16]
- PPP3CB (5532): protein phosphatase 3 catalytic subunit beta [K04348; EC 3.1.3.16]
- PPP3CC (5533): protein phosphatase 3 catalytic subunit gamma [K04348; EC 3.1.3.16]
- PPP3R1 (5534): protein phosphatase 3 regulatory subunit B, alpha [K06268]
- PPP3R2 (5535): protein phosphatase 3 regulatory subunit B, beta [K06268]
- PRKACA (5566): protein kinase cAMP-activated catalytic subunit alpha [K04345; EC 2.7.11.11]
- PRKACB (5567): protein kinase cAMP-activated catalytic subunit beta [K04345; EC 2.7.11.11]
- PRKACG (5568): protein kinase cAMP-activated catalytic subunit gamma [K04345; EC 2.7.11.11]
- VAC14 (55697): VAC14 component of PIKFYVE complex [K15305]
- MAPK1 (5594): mitogen-activated protein kinase 1 [K04371; EC 2.7.11.24]
- MAPK3 (5595): mitogen-activated protein kinase 3 [K04371; EC 2.7.11.24]
- MAPK8 (5599): mitogen-activated protein kinase 8 [K04440; EC 2.7.11.24]
- MAPK9 (5601): mitogen-activated protein kinase 9 [K04440; EC 2.7.11.24]
- MAPK10 (5602): mitogen-activated protein kinase 10 [K04440; EC 2.7.11.24]
- MAP2K1 (5604): mitogen-activated protein kinase kinase 1 [K04368; EC 2.7.12.2]
- MAP2K2 (5605): mitogen-activated protein kinase kinase 2 [K04369; EC 2.7.12.2]
- B2M (567): beta-2-microglobulin [K08055]
- PTEN (5728): phosphatase and tensin homolog [K01110; EC 3.1.3.16, 3.1.3.48, 3.1.3.67]
- BAX (581): BCL2 associated X, apoptosis regulator [K02159]
- RAN (5901): RAN, member RAS oncogene family [K07936]
- RANBP1 (5902): RAN binding protein 1 [K15306]
- RB1 (5925): RB transcriptional corepressor 1 [K06618]
- CCND1 (595): cyclin D1 [K04503]
- RELA (5970): RELA proto-oncogene, NF-kB subunit [K04735]
- RELB (5971): RELB proto-oncogene, NF-kB subunit [K09253]
- BCL2L1 (598): BCL2 like 1 [K04570]
- MAP2K4 (6416): mitogen-activated protein kinase kinase 4 [K04430; EC 2.7.12.2]
- ANAPC1 (64682): anaphase promoting complex subunit 1 [K03348]
- CREB3L2 (64764): cAMP responsive element binding protein 3 like 2 [K09048]
- CRTC3 (64784): CREB regulated transcription coactivator 3 [K16334]
- SLC2A1 (6513): solute carrier family 2 member 1 [K07299]
- SPI1 (6688): Spi-1 proto-oncogene [K09438]
- SRF (6722): serum response factor [K04378]
- STAT5A (6776): signal transducer and activator of transcription 5A [K11223]
- STAT5B (6777): signal transducer and activator of transcription 5B [K11224]
- TBP (6908): TATA-box binding protein [K03120]
- TCF3 (6929): transcription factor 3 [K09063]
- BUB1B (701): BUB1 mitotic checkpoint serine/threonine kinase B [K06637; EC 2.7.11.1]
- TERT (7015): telomerase reverse transcriptase [K11126; EC 2.7.7.49]
- TGFB1 (7040): transforming growth factor beta 1 [K13375]
- TGFB2 (7042): transforming growth factor beta 2 [K13376]
- TGFB3 (7043): transforming growth factor beta 3 [K13377]
- TGFBR1 (7046): transforming growth factor beta receptor 1 [K04674; EC 2.7.11.30]
- TGFBR2 (7048): transforming growth factor beta receptor 2 [K04388; EC 2.7.11.30]
- TSPO (706): translocator protein [K05770]
- TLN1 (7094): talin 1 [K06271]
- TNF (7124): tumor necrosis factor [K03156]
- TNFRSF1A (7132): TNF receptor superfamily member 1A [K03158]
- TP53 (7157): tumor protein p53 [K04451]
- VDAC1 (7416): voltage dependent anion channel 1 [K05862]
- VDAC2 (7417): voltage dependent anion channel 2 [K15040]
- VDAC3 (7419): voltage dependent anion channel 3 [K15041]
- XPO1 (7514): exportin 1 [K14290]
- ZFP36 (7538): ZFP36 ring finger protein [K15308]
- IL1R2 (7850): interleukin 1 receptor type 2 [K04387]
- FOSL1 (8061): FOS like 1, AP-1 transcription factor subunit [K04502]
- CALR (811): calreticulin [K08057]
- CANX (821): calnexin [K08054]
- TRRAP (8295): transformation/transcription domain associated protein [K08874]
- SLC25A31 (83447): solute carrier family 25 member 31 [K05863]
- TLN2 (83660): talin 2 [K06271]
- MAD1L1 (8379): mitotic arrest deficient 1 like 1 [K06679]
- CREB3L3 (84699): cAMP responsive element binding protein 3 like 3 [K09048]
- RANBP3 (8498): RAN binding protein 3 [K15304]
- PIK3R3 (8503): phosphoinositide-3-kinase regulatory subunit 3 [K02649]
- IKBKG (8517): inhibitor of nuclear factor kappa B kinase regulatory subunit gamma [K07210]
- CDC23 (8697): cell division cycle 23 [K03355]
- NRP1 (8829): neuropilin 1 [K06724]
- KAT2B (8850): lysine acetyltransferase 2B [K06062; EC 2.3.1.48]
- CDC16 (8881): cell division cycle 16 [K03353]
- CCNA2 (890): cyclin A2 [K06627]
- CCNA1 (8900): cyclin A1 [K06627]
- CCND2 (894): cyclin D2 [K10151]
- CCND3 (896): cyclin D3 [K10152]
- CCNE1 (898): cyclin E1 [K06626]
- MAP3K14 (9020): mitogen-activated protein kinase kinase kinase 14 [K04466; EC 2.7.11.25]
- CREB3L1 (90993): cAMP responsive element binding protein 3 like 1 [K09048]
- CCNB2 (9133): cyclin B2 [K21770]
- CCNE2 (9134): cyclin E2 [K06626]
- CD3D (915): CD3 delta subunit of T-cell receptor complex [K06450]
- CD3E (916): CD3 epsilon subunit of T-cell receptor complex [K06451]
- CD3G (917): CD3 gamma subunit of T-cell receptor complex [K06452]
- BUB3 (9184): BUB3 mitotic checkpoint protein [K02180]
- CD4 (920): CD4 molecule [K06454]
- PTTG1 (9232): PTTG1 regulator of sister chromatid separation, securin [K06635]
- TBPL1 (9519): TATA-box binding protein like 1 [K03120]
- CD40 (958): CD40 molecule [K03160]
- CREB5 (9586): cAMP responsive element binding protein 5 [K09047]
- ESPL1 (9700): extra spindle pole bodies like 1, separase [K02365; EC 3.4.22.49]
- CDC20 (991): cell division cycle 20 [K03363]
- CDC27 (996): cell division cycle 27 [K03350]

Compounds on the reference map, across all species
Hydrogen peroxide; Calcium cation; Potassium cation; 3',5'-Cyclic AMP; Phosphatidylinositol-3,4,5-trisphosphate

Network elements
- HTLV-1 Tax to spindle assembly checkpoint signaling (N00221): TAX -> (ANAPC+CDC20) -| PTTG -| ESPL1
- HTLV-1 Tax to spindle assembly checkpoint signaling (N00222): TAX -| MAD1L1
- HTLV-1 p30II to c-myc-mediated transcription (N00489): P30II -> (MYC+TRRAP+KAT5) => CCND2
- HTLV-1 p12 to calcineurin signaling pathway (N00490): P12 == (CALR,CANX) -> Ca2+
- HTLV-1 p12 to Jak-STAT signaling pathway (N00491): P12 -> IL2RB/G -> JAK1/3 -> STAT5 => IL2
- HTLV-1 p12 to antigen processing and presentation by MHC class I molecules (N00492): P12 -| (MHCI+B2M)
- HTLV-1 Tax to p16-cell cycle G1/S (N00494): TAX -| CDKN2A
- HTLV-1 Tax to p15-cell cycle G1/S (N00495): TAX -| CDKN2B
- HTLV-1 Tax to p21-cell cycle G1/S (N00497): TAX -| TP53 => CDKN1A -| (CDK2+CCNE) -> RB1 // E2F
- HTLV-1 Tax to p21-cell cycle G1/S (N00498): TAX -| CDKN1A -| (CDK2+CCNE) -> RB1 // E2F
- HTLV-1 Tax to p21-cell cycle G2/M (N00500): TAX -| CHEK1
- HTLV-1 Tax to EGFR-PI3K-NFKB signaling pathway (N00501): TAX -> PI3K
- HTLV-1 Tax to PTEN-PIP3-AKT signaling pathway (N00502): TAX -| DLG1 -> PTEN
- HTLV-1 Tax to TNF-JNK signaling pathway (N00503): TAX -> (MAPK8,MAPK9,MAPK10) -> JUN => MMP7
- HTLV-1 Tax to NFKB signaling pathway (N00504): TAX -> IKK -> NFKBIA -> NFKB
- HTLV-1 Tax to CD40-NFKB signaling pathway (N00506): TAX == IKBKG -> IKKA -> (NFKB2+RELB)
- HTLV-1 Tax to TGF-beta signaling pathway (N00507): TAX -| (SMAD2,SMAD3)
- HTLV-1 Tax to NFY-mediated transcription (N00508): TAX -> NFYB => MHCII
- HTLV-1 Tax to SRF-mediated transcription (N00509): TAX -> SRF => (FOS,FOSL1,EGR1,EGR2)
- HTLV-1 Tax to CREB-mediated transcription (N00510): TAX -> CREB3 => CCND1
- HTLV-1 Tax to E47-mediated transcription (N00511): TAX -| E47 => (POLB,LCK,BAX,CDKN2C)
- HTLV-1 Tax to c-myc-mediated transcription (N00512): TAX -| MYC => TERT

Diseases
- Adult T-cell leukemia (H00009)

Related pathways
- Nucleocytoplasmic transport; MAPK signaling pathway; NF-kappa B signaling pathway; Cell cycle; p53 signaling pathway; PI3K-Akt signaling pathway; Apoptosis; TGF-beta signaling pathway; Antigen processing and presentation; T cell receptor signaling pathway; TNF signaling pathway

References
- Matsuoka M and Jeang KT. Human T-cell leukaemia virus type 1 (HTLV-1) infectivity and cellular transformation. Nat Rev Cancer 7:270-80 (2007) doi:10.1038/nrc2111
- Grassmann R et al. Molecular mechanisms of cellular transformation by HTLV-1 Tax. Oncogene 24:5976-85 (2005) doi:10.1038/sj.onc.1208978
- Boxus M et al. The HTLV-1 Tax interactome. Retrovirology 5:76 (2008) doi:10.1186/1742-4690-5-76
- Jones KS et al. Molecular aspects of HTLV-1 entry: functional domains of the HTLV-1 surface subunit (SU) and their relationships to the entry receptors. Viruses 3:794-810 (2011) doi:10.3390/v3060794
- Ghez D et al. Current concepts regarding the HTLV-1 receptor complex. Retrovirology 7:99 (2010) doi:10.1186/1742-4690-7-99
- Sinet F. Complex splicing in the human T-cell leukemia virus (HTLV) family of retroviruses: a number of proteins play a key role in the establishment and maintenance of viral infection. BioSciences Master Reviews, July 2013
- Sattentau Q. Avoiding the void: cell-to-cell spread of human viruses. Nat Rev Microbiol 6:815-26 (2008) doi:10.1038/nrmicro1972
- Vicente-Manzanares M and Sanchez-Madrid F. Role of the cytoskeleton during leukocyte responses. Nat Rev Immunol 4:110-22 (2004) doi:10.1038/nri1268
- Dutartre H et al. Cell-Free versus Cell-to-Cell Infection by Human Immunodeficiency Virus Type 1 and Human T-Lymphotropic Virus Type 1: Exploring the Link among Viral Source, Viral Trafficking, and Viral Replication. J Virol 90:7607-17 (2016) doi:10.1128/JVI.00407-16
- Awasthi S et al. A human T-cell lymphotropic virus type 1 enhancer of Myc transforming potential stabilizes Myc-TIP60 transcriptional interactions. Mol Cell Biol 25:6178-98 (2005) doi:10.1128/MCB.25.14.6178-6198.2005
- Edwards D et al. Orf-I and orf-II-encoded proteins in HTLV-1 infection and persistence. Viruses 3:861-85 (2011) doi:10.3390/v3060861
- Nakano K and Watanabe T. HTLV-1 Rex Tunes the Cellular Environment Favorable for Viral Replication. Viruses 8:58 (2016) doi:10.3390/v8030058
- Shida H. Role of Nucleocytoplasmic RNA Transport during the Life Cycle of Retroviruses. Front Microbiol 3:179 (2012) doi:10.3389/fmicb.2012.00179
- Bai XT and Nicot C. Overview on HTLV-1 p12, p8, p30, p13: accomplices in persistent infection and viral pathogenesis. Front Microbiol 3:400 (2012) doi:10.3389/fmicb.2012.00400
- Taylor JM and Nicot C. HTLV-1 and apoptosis: role in cellular transformation and recent advances in therapeutic approaches. Apoptosis 13:733-47 (2008) doi:10.1007/s10495-008-0208-7
- D'Agostino DM et al. The human T-cell leukemia virus type 1 p13II protein: effects on mitochondrial function and cell growth. Cell Death Differ 12 Suppl 1:905-15 (2005) doi:10.1038/sj.cdd.4401576
- Silic-Benussi M et al. HTLV-1 p13, a small protein with a busy agenda. Mol Aspects Med 31:350-8 (2010) doi:10.1016/j.mam.2010.03.001
- Fuentes-Gonzalez AM et al. The modulation of apoptosis by oncogenic viruses. Virol J 10:182 (2013) doi:10.1186/1743-422X-10-182
- Qu Z and Xiao G. Human T-cell lymphotropic virus: a model of NF-kappaB-associated tumorigenesis. Viruses 3:714-49 (2011) doi:10.3390/v3060714
- Saggioro D. Anti-apoptotic effect of Tax: an NF-kappaB path or a CREB way? Viruses 3:1001-14 (2011) doi:10.3390/v3071001
- Harhaj EW and Harhaj NS. Mechanisms of persistent NF-kappaB activation by HTLV-I tax. IUBMB Life 57:83-91 (2005) doi:10.1080/15216540500078715
- Sun SC and Yamaoka S. Activation of NF-kappaB by HTLV-I and implications for cell transformation. Oncogene 24:5952-64 (2005) doi:10.1038/sj.onc.1208969
- Geleziunas R et al. Human T-cell leukemia virus type 1 Tax induction of NF-kappaB involves activation of the IkappaB kinase alpha (IKKalpha) and IKKbeta cellular kinases. Mol Cell Biol 18:5157-65 (1998) PMID:9710600
- Nakachi S et al. Human T-cell leukemia virus type 1 tax transactivates the matrix metalloproteinase 7 gene via JunD/AP-1 signaling. Biochim Biophys Acta 1813:731-41 (2011) doi:10.1016/j.bbamcr.2011.02.002
- James CD and Roberts S. Viral Interactions with PDZ Domain-Containing Proteins-An Oncogenic Trait? Pathogens 5:8 (2016) doi:10.3390/pathogens5010008
- Cherian MA et al. Akt Pathway Activation by Human T-cell Leukemia Virus Type 1 Tax Oncoprotein. J Biol Chem 290:26270-81 (2015) doi:10.1074/jbc.M115.684746
- Mori N et al. Human T-cell leukemia virus type I oncoprotein Tax represses Smad-dependent transforming growth factor beta signaling through interaction with CREB-binding protein/p300. Blood 97:2137-44 (2001) doi:10.1182/blood.v97.7.2137
- Azran I et al. Role of Tax protein in human T-cell leukemia virus type-I leukemogenicity. Retrovirology 1:20 (2004) doi:10.1186/1742-4690-1-20
- Yoshida M. Multiple viral strategies of HTLV-1 for dysregulation of cell growth control. Annu Rev Immunol 19:475-96 (2001) doi:10.1146/annurev.immunol.19.1.475
- Gabet AS et al. Inactivation of hTERT transcription by Tax. Oncogene 22:3734-41 (2003) doi:10.1038/sj.onc.1206468
